bisphenol A
Macaca mulatta, Comparative Toxicogenomics Database, MeSH C006780

Bisphenol A results in increased expression of mRNA:
- ADAM12, ADCY10, ADGRD1, ADH7, ALAS2, AOAH, APBB1IP, APOLD1, ATP7B, B3GALT1, BMP10, CBLIF, CCL28, CCN2, CD177, CD52, CEACAM16, CFD, CIT, CNTN6, COL19A1, CSF2RB, CSF3R, CTSS, DEFB1, DHRS7C, DSC3, EFEMP1, ELMOD1, FABP4, FCGR2B, GCNT2, GDAP1L1, HK2, HORMAD1, HPX, HTRA3, IFI27, IFIT1B, IL18, KBTBD8, KCNN2, KLHL17, LCP2, MAK, MAMU-A, MANBA, MEPCE, MIR135A-1, MIR140, MIR15A, MIR194-1, MIR197, MIR205, MIR224, MIR507, MIR562, MIR563, MIR612, MIR644, MYO16, MYT1L, NIPAL1, NR4A1, NUDT11, OOSP2, OR1M1, OR8B4, OR9Q2, PDGFC, PHOSPHO1, PHOX2B, PHYHIPL, PLAAT4, PROM1, PROM2, RND1, RNF32, SKAP1, SLC17A1, SLC37A2, SNORA25, SNORA41, SNORA48, SNORA51, SNORA57, SNORA70, SNORA9, SNORD115, SNORD41, SNORD69, SNORD72, SNORD77, SNRNP70, SPINK5, SRD5A1, STON1-GTF2A1L, SYCE1, TNFSF18, TUBB3, UNC5D, XKR9, ZSWIM2 (PMID 24586524)
- MUC5B, SCGB1A1 (PMID 23757601)
- PAGE4 (PMID 29505797)

Bisphenol A results in decreased expression of mRNA:
- AATK, ADAM28, ANKS1B, AQP2, ARRDC2, CDC25C, CIMIP2C, CNMD, CRABP1, DMRTA1, DPYSL5, ECE2, EFCAB10, EIF5A2, FCRLB, FSHB, HRH4, KCNA5, KIF5C, LBX2, LRRC7, MIR133C, MIR140, MIR16-2, MIR18, MIR184, MIR20A, MIR25, MIR346, MIR452, MIR487A, MIR518C, MIR557, MIR640, MIR652, MIR7-1, MOGAT1, MRGPRX2, MSH5, MYH11, MYH6, MYO3B, NALF2, OR8B12, PHYHIPL, POGLUT3, PTPRR, RASAL1, RGS18, S100A7L2, SGK1, SLC10A4, SLC1A4, SLC25A33, SNORA28, SNORA58, SNORA77, SNORD111, SNORD52, SNORD74, SNORD81, SPATA20, SPATA2L, TMEM132C, TNFRSF10A, TNFSF8, ZDHHC13 (PMID 24586524)
- CEACAM6, CRCT1, DTX3L, GPRC5B, LRRC14B (PMID 29505797)

Bisphenol A affects the expression of mRNA:
- MIR554 (PMID 24586524)
- MUC5AC (PMID 23757601)

Bisphenol A results in increased expression of protein:
- SCGB1A1 (PMID 23757601)

Effects on cell and tissue processes:
- bisphenol A results in decreased oviduct epithelium development, in Fetus, Oviducts (PMID 30295897)
- bisphenol A results in decreased oviduct morphogenesis, in Fetus, Oviducts (PMID 30295897)
